ARF6: pathway-derived functional interactions
Reactome functional interaction network. Organism: Homo sapiens.

- ARF6 acts on [activation, same complex, shared input] NME1.
- ARF6 acts on [activation, same reaction] KALRN.
- ARF6 acts on [activation] AAK1, AP2A1, AP2A2, AP2B1, AP2M1, AP2S1, ARF1, ASAP2, BIN1, CLTA, CLTB, CLTC, CLTCL1, CPE, EPS15, EXOC1, EXOC2, EXOC3, EXOC4, EXOC5, EXOC6, EXOC7, FCHO1, FCHO2, ITSN1, MAPK1, MAPK3, NECAP1, PIP5K1A, PIP5K1C, PLD1, PLD2, REPS1, RHOA, SGIP1, SLC2A4, VAMP3.
- ARF6 acts on [catalysis] HTT.
- ARF6 acts on and is acted on by [activation, same complex] ACAP1.
- ARF6 acts on and is acted on by [activation, shared input] CYTH2.
- ARF6 acts on and is acted on by [activation] TSHR.
- ARF6 inhibits (-) [inhibition] KLC1.
- ARF6 inhibits (-) and is acted on by [activation, inhibition] VAV2.
- ARF6 is acted on by [activation, same complex, shared input] HGF, MET.
- ARF6 is acted on by [activation] ACAP2, ADRB2, AGTR1, ARAP2, ARAP3, CYTH3, EFNA1, EGF, EGFR, EPHA2, FBXO8, GNA11, GNA14, GNA15, GNAQ, IPCEF1, IQSEC1, LHCGR, NCK1, PIK3CA, PIK3R1, RAB4A, SRC, USP6.
- ARF6 is acted on by [expression control] E2F1.
- ARF6 is functionally linked, without direction, to [activation, inhibition] ADAP1, GIT1, ITGA2B, ITGB3, RAC1.
- ARF6 is functionally linked, without direction, to [same complex, same reaction, shared input] GULP1, SPAG9.
- ARF6 is functionally linked, without direction, to [same complex, shared input] CRK, CRKL, GAB1, GGA3, GRB2, MAPK8IP3, RAB11A, RAB11FIP3, TBC1D10A, TIAM1.
- ARF6 is functionally linked, without direction, to [same complex] ARFGAP1, ARFIP2.
- ARF6 is functionally linked, without direction, to [same reaction] RALA, SCAMP2.
- ARF6 is functionally linked, without direction, to [shared input] ARRB1, ARRB2.
- ARF6 is inhibited by (-) [inhibition] KIF13B, PXN.